Dolichyl phosphate D-mannose + G00147 <=> Dolichyl phosphate + G00148
KEGG reaction R05921

Equation
Dolichyl phosphate D-mannose + G00147 <=> Dolichyl phosphate + G00148

Pathways
* Glycosylphosphatidylinositol (GPI)-anchor biosynthesis (map00563)
* Metabolic pathways (map01100)

Modules
* GPI-anchor biosynthesis, core oligosaccharide (M00065)

Enzymes
* (EC 2.4.1.-)

Orthologs
* GPI mannosyltransferase 2 (PIGV, K07542): human PIGV; budding yeast GPI18; Arabidopsis AT1G11880
